E3 ubiquitin ligase: TRIM2 (tripartite motif containing 2)
Species: Homo sapiens
Database: UbiBrowser, known E3 ligase substrates
Description: E3 family: RING

Substrates (2):
- BCL2L11 (BCL2 like 11): PMID 22199232
- NEFL (neurofilament light chain): PMID 18687884
